Pathway figure: Metabolomic study of Gomphrena agrestis in Brazilian Cerrado suggests drought-adaptive strategies on metabolism
Paper: A metabolomic study of Gomphrena agrestis in Brazilian Cerrado suggests drought-adaptive strategies on metabolism. Geraldo Aclécio Melo, et al. Sci Rep. 2021;11:12933. PMC8217525, F7

Caption: Metabolic pathway indicating the annotated metabolites of Gomphrena agrestis Mart. roots in a rock-field area in the dry and rainy seasons. Bars indicate relative intensity of metabolites, with pairwise comparisons of higher changes between the sample groups R × D and R × V. D dry period, V veranico period, R rainy period. DP degree of polymerization − number of fructose residues in the molecule.
